Caption: Figure 1. Schematic representation of regulatory interaction between sulfur assimilation and ethylene biosynthesis linked with ascorbate-glutathione pathway. ATPS, ATP sulfurylase; APR, adenosine 5-phosphosulfate reductase; SiR, sulfite reductase; ; OAS, O-acetylserine; OASTL, O-acetylserine (thiol) lyase; GR, glutathione reductase; GSH, glutathione reduced; GSSG, glutathione oxidized; SAM, S-adenosyl methionine; ACC 1-aminocyclopropane carboxylic acid; ACS, ACC synthase; ACO, ACC oxidase; GCL, Glutamate cysteine ligase; GSHS, GSH synthetase; ASC, ascorbate; DHA, dehydroascorbate; DHAR; DHA reductase; MDHA, monodehydroascorbate; MDHAR, MDHA reductase; APX, ascorbate peroxidase ; SOD, Superoxide dismutase.
Paper: Cross-talk between sulfur assimilation and ethylene signaling in plants. Noushina Iqbal, et al. Plant Signal Behav. 2013 Jan 1;8(1):e22478. PMC3745555, F1
Pathway figure: Cross-talk between sulfur assimilation and ethylene signaling in plants
